Reaction: 13(1)-Hydroxy-magnesium-protoporphyrin IX 13-monomethyl ester <-> 2 H+ + 13(1)-Oxo-magnesium-protoporphyrin IX 13-monomethyl ester (SABIO-RK)